Caption: Temporal progression of metabolic remodeling in the myopic retina.The early stage features mitochondrial upregulation and lipid metabolism activation as adaptive responses. Mid-phase destabilization involves lipid imbalance and aberrant Wnt/β-catenin signaling. In the late stage, pathological remodeling is marked by oxidative stress, lipid peroxidation, chronic inflammation, and HIF-1α/VEGF pathway activation, creating a microenvironment prone to degeneration. The illustrations were created using BioRender (www.biorender.com).HIF-1α: hypoxia-inducible factor 1α; VEGF: vascular endothelial growth factor
Paper: Mechanisms Underlying Myopia Progression from Visual Signaling to Metabolic Remodeling in Retina. Yajing Yang, et al. JMA J. 2025 Aug 1;8(4). PMC12598307, F2
Pathway figure: Temporal progression of metabolic remodeling in the myopic retina
